AMP biosynthesis via de novo pathway in Cereibacter sphaeroides (strain ATCC 17025 / ATH 2.4.3) (Rhodobacter sphaeroides)

Class: Purine metabolism

Sub-pathway: AMP from IMP
Step 1 of 2: Adenylosuccinate synthetase, gene purA (Rsph17025_0875), UniProt A4WQW4, EC 6.3.4.4
  IMP + L-aspartate + GTP = N(6)-(1,2-dicarboxyethyl)-AMP + GDP + phosphate + 2 H(+) [RHEA:15753]
  Cofactors: Mg(2+)
  Location: Cytoplasm
  Evidence for the pathway: by sequence model
